Pathway figure: Mechanism diagram depicting that the miR-193a-5p/DPEP1 axis affects the progression of HB through the PI3K/Akt/mTOR signaling
Paper: DPEP1 is a direct target of miR-193a-5p and promotes hepatoblastoma progression by PI3K/Akt/mTOR pathway. Xichun Cui, et al. Cell Death Dis. 2019 Oct;10(10):701. PMC6754441, F8

Caption: A mechanism diagram depicting that the miR-193a-5p/DPEP1 axis affects the progression of HB through the PI3K/Akt/mTOR signaling
